plant G-box-binding factor
KEGG ortholog K09060
Symbol: GBF

Functional classification
* KEGG Orthology (KO) > Brite Hierarchies > Protein families: genetic information processing > Transcription factors
* Transcription factors > Eukaryotic type > Basic leucine zipper (bZIP) > Plant bZIP factors

Genes in model organisms
* Arabidopsis thaliana (thale cress): bZIP68, bZIP16, GBF3, GBF2, GBF1
* Oryza sativa japonica (Japanese rice): 4327165, 4328173, 4332201, 4334523, 4339653, 4342706, 4351839

References
* Schindler U et al. Heterodimerization between light-regulated and ubiquitously expressed Arabidopsis GBF bZIP proteins. EMBO J 11:1261-73 (1992) PMID:1373374
* Jakoby M et al. bZIP transcription factors in Arabidopsis. Trends Plant Sci 7:106-11 (2002) doi:10.1016/S1360-1385(01)02223-3
